Regulator: PTPN1
Type: protein
Organism: Homo sapiens
Identifier: P18031
Protein name: Tyrosine-protein phosphatase non-receptor type 1

Targets:
- PTPN1 up-regulates ACTN1 by dephosphorylation at Tyr12. PMID 16291744
- PTPN1 up-regulates the activity of CTNNB1 by dephosphorylation. PMID 12377785
- PTPN1 up-regulates the activity of CTTN by dephosphorylation at Tyr421, Tyr446. PMID 27824079, PMID 18387954
- PTPN1 up-regulates SRC by dephosphorylation at Tyr530. PMID 12857726
- PTPN1 up-regulates the activity of SRC by dephosphorylation at Tyr530, Tyr419. PMID 17974954, PMID 11007774
- PTPN1 stabilizes STAM2 by dephosphorylation at Tyr291. PMID 20504764
- PTPN1 down-regulates ABL1 by dephosphorylation. PMID 9566916
- PTPN1 down-regulates the activity of ACTN1 by dephosphorylation at Tyr12. PMID 16291744
- PTPN1 down-regulates the activity of AGO2 by dephosphorylation at Tyr393. PMID 25175024
- PTPN1 down-regulates AKT (protein family) by dephosphorylation. PMID 15632081
- PTPN1 down-regulates AKT1 by dephosphorylation. PMID 15632081
- PTPN1 down-regulates BCR by dephosphorylation. PMID 9566916
- PTPN1 down-regulates BCR-ABL (fusion protein) by dephosphorylation; target modified by phosphorylation:Tyr177. PMID 9566916
- PTPN1 down-regulates the activity of EGFR by dephosphorylation at Tyr1016. PMID 8621392, PMID 18253097
- PTPN1 down-regulates the activity of EIF2AK3 by dephosphorylation. PMID 22169477
- PTPN1 down-regulates the activity of EPHA3 by dephosphorylation at Tyr779. PMID 21135139
- PTPN1 down-regulates the activity of EPOR by dephosphorylation. PMID 14527337
- PTPN1 down-regulates the activity of GAB1 by dephosphorylation. PMID 23521888
- PTPN1 down-regulates the activity of GHR by dephosphorylation at Tyr332, Tyr566, Tyr487, Tyr534. PMID 12907755
- PTPN1 down-regulates the activity of IGF1R by dephosphorylation. PMID 11884589
- PTPN1 down-regulates the activity of INSR by dephosphorylation at Tyr1189, Tyr1190, Tyr1185. PMID 22124607, PMID 11579209, PMID 16582879
- PTPN1 down-regulates IRS1 by dephosphorylation. PMID 10660596
- PTPN1 down-regulates JAK2 by dephosphorylation at Tyr1008, Tyr1007. PMID 15821101, PMID 15780598
- PTPN1 down-regulates the activity of JAK2 by dephosphorylation at Tyr1008, Tyr1007. PMID 11970898
- PTPN1 down-regulates the activity of KDR by dephosphorylation at Tyr1175. PMID 23639442
- PTPN1 down-regulates the activity of KRT8 by dephosphorylation at Tyr267. PMID 24003221
- PTPN1 down-regulates LAT by dephosphorylation. PMID 12857726
- PTPN1 down-regulates the activity of LAT by dephosphorylation. PMID 12857726
- PTPN1 down-regulates the activity of MAPK14 by dephosphorylation. PMID 24590766
- PTPN1 down-regulates MAPK15 by dephosphorylation at Tyr177. PMID 16336213
- PTPN1 down-regulates MET by dephosphorylation at Tyr1234, Tyr1235. PMID 18819921, PMID 16537444
- PTPN1 down-regulates the activity of MET by dephosphorylation at Tyr1234, Tyr1235. PMID 29920310, PMID 18819921
- PTPN1 down-regulates NFKBIA by dephosphorylation at Tyr42. PMID 8940099
- PTPN1 down-regulates the activity of NTRK1 by dephosphorylation. PMID 28919207
- PTPN1 down-regulates the activity of NTRK2 by dephosphorylation at Tyr706, Tyr707. PMID 26214522
- PTPN1 down-regulates the activity of PDGFRB by dephosphorylation at Tyr740, Tyr1021, Tyr751, Tyr771, Tyr1009. PMID 7545675
- PTPN1 down-regulates PDGFRB by dephosphorylation at Tyr751, Tyr1009, Tyr1021, Tyr771, Tyr716. PMID 18567737
- PTPN1 destabilizes PITX1 by dephosphorylation at Tyr179, Tyr160. PMID 27752061
- PTPN1 down-regulates PRKCD by dephosphorylation. PMID 11350745
- PTPN1 down-regulates the activity of PTK2 by dephosphorylation at Tyr397. PMID 16291744
- PTPN1 down-regulates PTK2 by dephosphorylation. PMID 16291744
- PTPN1 down-regulates the activity of PTK6 by dephosphorylation at Tyr342. PMID 29142193
- PTPN1 down-regulates the activity of PTPN1 by dephosphorylation at Tyr153, Tyr66, Tyr152. PMID 11506178
- PTPN1 down-regulates ROS1 by dephosphorylation at Tyr2110, Tyr2114, Tyr2115. PMID 17416557
- PTPN1 down-regulates the activity of STAT3 by dephosphorylation at Tyr705. PMID 15821101
- PTPN1 down-regulates STAT3 by dephosphorylation at Tyr705. PMID 15821101
- PTPN1 down-regulates the activity of STAT5A by dephosphorylation at Tyr694. PMID 10993888
- PTPN1 down-regulates the activity of STAT5B by dephosphorylation at Tyr699. PMID 10993888
- PTPN1 down-regulates STAT5B by dephosphorylation at Tyr699. PMID 10993888
- PTPN1 down-regulates the activity of STAT6 by dephosphorylation. PMID 22156494
- PTPN1 down-regulates the activity of TRPV6 by dephosphorylation. PMID 17197020
- PTPN1 down-regulates TRPV6 by dephosphorylation. PMID 17197020
- PTPN1 down-regulates the activity of TYK2 by dephosphorylation. PMID 15780598
- PTPN1 acts, with unknown effect, on CAV1 by dephosphorylation at Tyr14. PMID 16388599